# RHCG
Organism: Homo sapiens
Identifier: Q9UBD6
Protein name: Ammonium transporter Rh type C

Regulation collected from pathway and interaction resources:
- Binding partners, no direction known: EFNA5 [HuRI, IntAct; PMID 32296183]

Intercellular roles and location: cell surface, intracellular, plasma membrane, receptor, transmembrane, transporter